Organism: Homo sapiens
EC: 1.1.1.270, 1.1.1.210, 1.1.1.62
Location: Cell membrane; Single-pass membrane protein
General function: Involved in oxidoreductase activity
Specific function: Responsible for the reduction of the keto group on the C-3 of sterols.
Domains: adh_short (PF00106)

Reactions:
A 3-beta-hydroxysteroid + NADP = a 3-oxosteroid + NADPH (experimental data)
Estradiol + NAD(P)(+) = Estrone + NAD(P)H (experimental data)
reaction R02352 (experimental data)
reaction R02353 (experimental data)
reaction R04681 (experimental data)
reaction R04682 (experimental data)
reaction R07495 (experimental data)
reaction R08945 (experimental data)
reaction R08980 (experimental data)

Associated metabolites:
4a-Methylzymosterol-4-carboxylic acid; 3-Keto-4-methylzymosterol; 4alpha-Methylzymosterol; NAD; NADP; NADPH; Estrone; Estradiol; Estriol; 16a-Hydroxyestrone; Lathosterol; Oxygen; NADH; Carbon dioxide; Water; 4-alpha-Methyl-5-alpha-cholest-7-en-3-beta-ol; 4-alpha-Methyl-5-alpha-cholest-7-en-3-one; 4a-Methyl-5a-cholesta-8,24-dien-3-one; 5a-Cholesta-8,24-dien-3-one; Hydrogen Ion; 16b-Hydroxyestrone; 11beta,17beta-Dihydroxy-4-androsten-3-one; 11b-Hydroxyandrost-4-ene-3,17-dione

Pathways:
Alendronate Action Pathway (SMP00095); Atorvastatin Action Pathway (SMP00131); Cerivastatin Action Pathway (SMP00111); CHILD Syndrome (SMP00387); Cholesteryl ester storage disease (SMP00508); Chondrodysplasia Punctata II, X Linked Dominant (CDPX2) (SMP00388); Desmosterolosis (SMP00386); estrogen biosynthesis; Fluvastatin Action Pathway (SMP00119); Hyper-IgD syndrome (SMP00509); Hypercholesterolemia (SMP00209); Ibandronate Action Pathway (SMP00079); Lovastatin Action Pathway (SMP00099); Lysosomal Acid Lipase Deficiency (Wolman Disease) (SMP00319); Mevalonic aciduria (SMP00510); Pamidronate Action Pathway (SMP00117); Pravastatin Action Pathway (SMP00089); Risedronate Action Pathway (SMP00112); Rosuvastatin Action Pathway (SMP00092); Simvastatin Action Pathway (SMP00082); Smith-Lemli-Opitz Syndrome (SLOS) (SMP00389); Steroid Biosynthesis (SMP00023); Steroid biosynthesis (map00100); Steroid hormone biosynthesis (map00140); Wolman disease (SMP00511); Zoledronate Action Pathway (SMP00107); zymosterol biosynthesis

Gene Ontology:
Biological process: estrogen biosynthetic process; cholesterol biosynthetic process
Cellular component: plasma membrane; integral to membrane; endoplasmic reticulum membrane
Function: catalytic activity; oxidoreductase activity; binding
Molecular function: estradiol 17-beta-dehydrogenase activity; nucleotide binding; 3-keto sterol reductase activity
Process: metabolic process; oxidation reduction

References:
PMID 14702039, PMID 15489334, PMID 16710414, PMID 19608861, PMID 12975309, PMID 10544267, PMID 12732193, PMID 12829805

Protein: 3-keto-steroid reductase (gene HSD17B7, UniProt P56937, HMDBP00848, locus 1q23); also called 17-beta-HSD 7, 17-beta-hydroxysteroid dehydrogenase 7, Estradiol 17-beta-dehydrogenase 7